A compound

Properties:
  Formula: C10H15N2O7R

Reactions:
  L-Glutamate + alpha-Aminoadipate carrier protein LysW + ATP <=> this compound + ADP + Orthophosphate (R10929, EC 6.3.2.60, 6.3.2.-)
  this compound + ATP <=> LysW-L-glutamyl 5-phosphate + ADP (R10930, EC 2.7.2.19, 2.7.2.-)

Pathways:
  Arginine biosynthesis (map00220)
  Metabolic pathways (map01100)
  2-Oxocarboxylic acid metabolism (map01210)
  Biosynthesis of amino acids (map01230)

Modules:
  Ornithine biosynthesis, mediated by LysW, glutamate => ornithine (M00763)

This compound is LysW-L-glutamate.
KEGG compound C20948
Also called: LysW-glutamate; LysW-gamma-(L-glutamyl)-L-glutamate

Comment:
  R = LysW

Cross-references:
  PubChem: 254741410
